Data on one enzyme class from the literature (BRENDA)
Reaction: 5,10-methylenetetrahydrofolate + D-alanine + H2O = tetrahydrofolate + 2-methylserine
Substrates and products in Pseudomonas sp.: tetrahydrofolate + (+)-2-methylserine <=> 5,10-methylenetetrahydrofolate + D-alanine + H2O (stereospecific, dimedon cannot replace tetrahydrofolate) [Wilson Miles 1971, Wilson 1962b]; tetrahydrofolate + (-)-ethylserine <=> 5,10-methylenetetrahydrofolate + D-2-aminobutyrate + H2O [Wilson Miles 1971, Wilson 1962a]; tetrahydrofolate + 2-ethyl-DL-serine <=> 5,10-methylenetetrahydrofolate + D-2-aminobutyrate + H2O [Wilson Miles 1971, Wilson 1962a]; tetrahydrofolate + 2-hydroxymethylserine <=> 5,10-methylenetetrahydrofolate + D-serine + H2O (specific removal of one of the two hydroxyl groups) [Wilson Miles 1971, Wilson 1962b]; tetrahydrofolate + 2-methyl-DL-serine <=> 5,10-methylenetetrahydrofolate + D-alanine + H2O [Wilson Miles 1971, Wilson 1962a]; tetrahydrofolate + (+)-2-methylserine <=> 5,10-methylenetetrahydrofolate + D-alanine + H2O (stereospecific, dimedon cannot replace tetrahydrofolate; product: 5,10-methylenetetrahydrofolate is non-enzymatically cleaved to tetrahydrofolate and formaldehyde) [Wilson 1962a]; tetrahydrofolate + 2-hydroxymethylserine -> 5,10-methylenetetrahydrofolate + D-serine + H2O [Wilson 1962a]; tetrahydrofolate + (-)-ethylserine <=> 5,10-methylenetetrahydrofolate + D-2-aminobutyrate + H2O (stereospecific) [Wilson 1962b]
Cofactors in Pseudomonas sp.: pyridoxal 5'-phosphate (requirement) [Wilson Miles 1971, Wilson 1962a, Wilson 1962b]; pyridoxal 5'-phosphate (Km: 0.01 mM at pH 7.5) [Wilson Miles 1971, Wilson 1962a]
Inhibitors (-) in Pseudomonas sp.: Cu2+ (at higher concentrations) [Wilson Miles 1971, Wilson 1962a]; DL-cycloserine (strong, competitive) [Wilson Miles 1971, Wilson 1962a]; Fe2+ (at higher concentrations) [Wilson Miles 1971, Wilson 1962a]; Fe3+ (at higher concentrations) [Wilson Miles 1971, Wilson 1962a]; L-Cycloserine [Wilson Miles 1971, Wilson 1962a]; L-serine (weak, competitive) [Wilson Miles 1971, Wilson 1962a]; no inhibition by Mg2+, Mn2+, Al3+, 2-mercaptoethanol [Wilson Miles 1971]; p-chloromercuribenzoate [Wilson Miles 1971, Wilson 1962a]; Zn2+ (at higher concentrations) [Wilson Miles 1971, Wilson 1962a]; iodoacetate, GSH; no inhibition by Mg2+, Mn2+, Al3+, 2-mercaptoethanol [Wilson 1962a]
Ki in Pseudomonas sp.: 0.002 mM for D-cycloserine [Wilson Miles 1971]; 0.005 mM for L-Cycloserine [Wilson Miles 1971, Wilson 1962a]; 5.6 mM for L-serine [Wilson Miles 1971, Wilson 1962a]; 0.0022 mM for D-cycloserine [Wilson 1962a]
KM in Pseudomonas sp.: 0.25 mM for L-tetrahydrofolate (pH 7.5, calculated on the basis of one isomer) [Wilson Miles 1971, Wilson 1962a]; 0.8 mM for hydroxymethylserine (pH 7.5) [Wilson Miles 1971, Wilson 1962a]; 1.5 mM for 2-methyl-DL-serine (pH 7.5) [Wilson Miles 1971, Wilson 1962a]; 6.2 mM for 2-ethyl-DL-serine (pH 7.5) [Wilson Miles 1971, Wilson 1962a]
Specific activity in Pseudomonas sp.: 11.1 µmol/min/mg [Wilson Miles 1971]; 17.4 µmol/min/mg [Wilson 1962a]
Localisation in Pseudomonas sp.: cytoplasm [Wilson Miles 1971, Wilson 1962a]
pH optimum in Pseudomonas sp.: 9 [Wilson Miles 1971, Wilson 1962a]
pH range in Pseudomonas sp.: 6-10.5 (about half-maximal activity at pH 6.0 and 10.5) [Wilson 1962a]
Temperature optimum in Pseudomonas sp.: 45 °C [Wilson Miles 1971, Wilson 1962a]
Temperature range in Pseudomonas sp.: 33-48 °C (about half-maximal activity at 33°C and 90% activity at 48°C) [Wilson 1962a]
Thermal stability in Pseudomonas sp.: 45 °C (96% loss of activity after 10 min, hydroxymethylserine plus tetrahydrofolate and pyridoxal 5'-phosphate prevent) [Wilson 1962a]; 50 °C (complete inactivation after 10 min, 55% loss of activity in the presence of tetrahydrofolate, pyridoxal 5'-phosphate plus hydroxymethylserine or D-serine) [Wilson 1962a]
Stability in Pseudomonas sp.: prolonged dialysis inactivates [Wilson Miles 1971]; pyridoxal 5-phosphate restores activity [Wilson Miles 1971]; pyridoxal 5-phosphate stabilizes during purification [Wilson Miles 1971]; tetrahydrofolate plus pyridoxal 5-phosphate plus hydroxymethylserine increase temperature-stability [Wilson 1962a]
Purification in Pseudomonas sp.: partial [Wilson 1962a]
Substrates and products in Aminobacter sp. AJ110403: 2-methyl-L-serine + tetrahydrofolate <=> D-alanine + 5,10-methylenetetrahydrofolate (assay at pH 7.4, 30°C) [Nozaki 2008]
KM in Aminobacter sp. AJ110403: 0.09 mM for tetrahydrofolate [Nozaki 2008]; 1.5 mM for 2-methyl-L-serine [Nozaki 2008]
Specific activity in Aminobacter sp. AJ110403: 4.75 U/mg, cell-free extract [Nozaki 2008]; 8.32 U/mg, after purification [Nozaki 2008]
Subunits in Aminobacter sp. AJ110403: homodimer [Nozaki 2008]
Molecular weight in Aminobacter sp. AJ110403: 73000 Da (gel filtration) [Nozaki 2008]
pH optimum in Aminobacter sp. AJ110403: 7.4 (assay at) [Nozaki 2008]
Temperature optimum in Aminobacter sp. AJ110403: 30 °C (assay at) [Nozaki 2008]
pH stability in Aminobacter sp. AJ110403: 6-7 [Nozaki 2008]
Thermal stability in Aminobacter sp. AJ110403: 50 °C (value about) [Nozaki 2008]
Cloning in Aminobacter sp. AJ110403: expression in Escherichia coli [Nozaki 2008]
Purification in Aminobacter sp. AJ110403: column chromatography, 72.8% yield [Nozaki 2008]
Substrates and products in Ensifer sp. AJ110404: 2-methyl-L-serine + tetrahydrofolate <=> D-alanine + 5,10-methylenetetrahydrofolate (assay at pH 7.4, 30°C) [Nozaki 2008]
KM in Ensifer sp. AJ110404: 0.228 mM for tetrahydrofolate [Nozaki 2008]; 1.88 mM for 2-methyl-L-serine [Nozaki 2008]
Specific activity in Ensifer sp. AJ110404: 1.25 U/mg, cell-free extract [Nozaki 2008]; 7.10 U/mg, after purification [Nozaki 2008]
Subunits in Ensifer sp. AJ110404: homodimer [Nozaki 2008]
Molecular weight in Ensifer sp. AJ110404: 80000 Da (gel filtration) [Nozaki 2008]
pH optimum in Ensifer sp. AJ110404: 7.4 (assay at) [Nozaki 2008]
Temperature optimum in Ensifer sp. AJ110404: 30 °C (assay at) [Nozaki 2008]
pH stability in Ensifer sp. AJ110404: 6-7.5 [Nozaki 2008]
Thermal stability in Ensifer sp. AJ110404: 50 °C (value about) [Nozaki 2008]
Cloning in Ensifer sp. AJ110404: expression in Escherichia coli [Nozaki 2008]
Purification in Ensifer sp. AJ110404: column chromatography, 16.4% yield [Nozaki 2008]
Substrates and products in Pseudomonas sp. MS: tetrahydrofolate + (+)-2-methylserine <=> 5,10-methylenetetrahydrofolate + D-alanine + H2O (stereospecific, dimedon cannot replace tetrahydrofolate; product: 5,10-methylenetetrahydrofolate is non-enzymatically cleaved to tetrahydrofolate and formaldehyde) [Wilson 1962a]; tetrahydrofolate + (-)-ethylserine <=> 5,10-methylenetetrahydrofolate + D-2-aminobutyrate + H2O [Wilson 1962a]; tetrahydrofolate + 2-ethyl-DL-serine <=> 5,10-methylenetetrahydrofolate + D-2-aminobutyrate + H2O [Wilson 1962a]; tetrahydrofolate + 2-hydroxymethylserine -> 5,10-methylenetetrahydrofolate + D-serine + H2O [Wilson 1962a]; tetrahydrofolate + 2-methyl-DL-serine <=> 5,10-methylenetetrahydrofolate + D-alanine + H2O [Wilson 1962a]
Substrates and products in Clostridium tetanomorphum / Escherichia coli: tetrahydrofolate + (+)-2-methylserine -> 5,10-methylenetetrahydrofolate + D-alanine + H2O [Sperl 1989]

Enzyme: EC 2.1.2.7: D-alanine 2-hydroxymethyltransferase.
Class: Transferases > Transferring one-carbon groups > Hydroxymethyl-, formyl- and related transferases
Synonyms: 2-methylserine hydroxymethyltransferase, alpha-methylserine hydroxymethyltransferase, hydroxymethyltransferase, 2-methylserine, MSHMT
KEGG pathways: One carbon pool by folate
Protein in Pseudomonas sp.: studied in [Wilson Miles 1971, Wilson 1962b]; inducible enzyme [Wilson 1962a]
Protein in Aminobacter sp. AJ110403: mshmt (B2DEU8) [Nozaki 2008]
Names used in Aminobacter sp. AJ110403: alpha-methylserine hydroxymethyltransferase [Nozaki 2008]; MSHMT [Nozaki 2008]
Protein in Ensifer sp. AJ110404: mshmt (B2DEV1) [Nozaki 2008]
Names used in Ensifer sp. AJ110404: alpha-methylserine hydroxymethyltransferase [Nozaki 2008]; MSHMT [Nozaki 2008]
Protein in Pseudomonas sp. MS: inducible enzyme [Wilson 1962a]
Protein in Clostridium tetanomorphum / Escherichia coli: studied in [Sperl 1989]

References:
[Wilson Miles 1971] Wilson Miles, E. alpha-Methylserine transhydroxymethylase (Pseudomonas) (1971), Methods Enzymol., 17B, 341-346.
[Wilson 1962a] Wilson, E.M.; Snell, E.E. Metabolism of alpha-methylserine. I. Alpha-methylserine hydroxymethyltransferase (1962), J. Biol. Chem., 237, 3171-3179.
[Wilson 1962b] Wilson, E.M.; Snell, E.E. Metabolism of alpha-methylserine. II. Stereospecificity of alpha-methylserine hydroxymethyltransferase (1962), J. Biol. Chem., 237, 3180-3184.
[Sperl 1989] Sperl, G.T. Microbial metabolism of 2-methyl amino acids (1989), Curr. Microbiol., 19, 135-138.
[Nozaki 2008] Nozaki, H.; Kuroda, S.; Watanabe, K.; Yokozeki, K. Cloning of the gene encoding alpha-methylserine hydroxymethyltransferase from Aminobacter sp. AJ110403 and Ensifer sp. AJ110404 and characterization of the recombinant enzyme (2008), Biosci. Biotechnol. Biochem., 72, 3002-3005.